Multiple fibroadenomas of the breast
KEGG disease H03129
Category: Reproductive system disease

Multiple fibroadenomas of the breast (MFAB) are benign tumors that most frequently appear in young women. Patients are considered to have MFAB when more than three fibroadenomas are present in one breast. A heterozygous missense mutation in the PRLR gene, resulting in a constitutively active prolactin receptor, has been identified in some affected individuals. Prolactin signaling plays a critical role in multiple stages of normal breast development.

## Genes
PRLR (prolactin receptor)

## Pathways
Neuroendocrine signaling pathway of hypothalamus-pituitary axis (hsa04900)

## Networks
KISS1-GnRH-LH/FSH-E2 signaling (nt06323)
Dopamine-PRL signaling (nt06553)

## Classification
Human diseases in ICD-11 classification > 02 Neoplasms > Benign neoplasms, except of lymphoid, haematopoietic, central nervous system or related tissues > Benign neoplasms except of mesenchymal origin > 2F30  Benign neoplasm of breast
Pathway-based classification of diseases > Endocrine system > nt06323  KISS1-GnRH-LH/FSH-E2 signaling
Pathway-based classification of diseases > Endocrine system > nt06553  Dopamine-PRL signaling

## Cross-references
ICD-11: 2F30.5
OMIM: 615554

## References
Bogorad RL et al. Identification of a gain-of-function mutation of the prolactin receptor in women with benign breast tumors. Proc Natl Acad Sci U S A 105:14533-8 (2008) doi:10.1073/pnas.0800685105
Newey PJ et al. Mutant prolactin receptor and familial hyperprolactinemia. N Engl J Med 369:2012-20 (2013) doi:10.1056/NEJMoa1307557
